Type: chemical
Organism: Homo sapiens

Targets:
[this chemical] up-regulates the activity of KCNN1 by chemical activation. PMID 18955585
[this chemical] up-regulates the activity of KCNN2 by chemical activation. PMID 18955585
[this chemical] up-regulates the activity of KCNN3 by chemical activation. PMID 18955585
[this chemical] up-regulates the activity of KCNN4 by chemical activation. PMID 18955585

Regulator: Naphtho[1,2-d]thiazol-2-amine
Identifier: CID:94880